enabled by YBR219C Scer
GO-CAM causal activity model. Organism: Saccharomyces cerevisiae S288C.

Activities:
1. activity of YBR219C [no data found: GO_REF:0000015]
   occurs in: cellular_component [GO_REF:0000015]
   part of: biological_process [GO_REF:0000015]

Gene products: YBR219C